A KEGG ortholog group

Pathways
Mitophagy - yeast (map04139)

Functional classification
KEGG Orthology (KO) > Brite Hierarchies > Protein families: metabolism > Protein phosphatases and associated proteins
Enzymes > 3. Hydrolases > 3.1  Acting on ester bonds > 3.1.3  Phosphoric-monoester hydrolases > 3.1.3.16  protein-serine/threonine phosphatase
Enzymes > 3. Hydrolases > 3.1  Acting on ester bonds > 3.1.3  Phosphoric-monoester hydrolases > 3.1.3.43  [pyruvate dehydrogenase (acetyl-transferring)]-phosphatase
Protein phosphatases and associated proteins > Protein serine/threonine phosphatases > Mg2+- or Mn2+- dependent protein phosphatases (PPMs) > PPM1 phosphatases (PP2C)
Protein phosphatases and associated proteins > Protein serine/threonine phosphatases > Mg2+- or Mn2+- dependent protein phosphatases (PPMs) > Pyruvate dehydrogenase phosphatases > Catalytic subunit

This ortholog is protein phosphatase PTC6.
KEGG ortholog K19708
Symbol: PTC6, AUP1
EC: 3.1.3.16, 3.1.3.43

Genes in model organisms
Saccharomyces cerevisiae (budding yeast): PTC6
Schizosaccharomyces pombe (fission yeast): ptc4

Cross-references
COG: COG0631
GO: 0004722 0004741

References
Ruan H et al. The YCR079w gene confers a rapamycin-resistant function and encodes the sixth type 2C protein phosphatase in Saccharomyces cerevisiae. FEMS Yeast Res 7:209-15 (2007) doi:10.1111/j.1567-1364.2006.00160.x
Tal R et al. Aup1p, a yeast mitochondrial protein phosphatase homolog, is required for efficient stationary phase mitophagy and cell survival. J Biol Chem 282:5617-24 (2007) doi:10.1074/jbc.M605940200
Journo D et al. Aup1-mediated regulation of Rtg3 during mitophagy. J Biol Chem 284:35885-95 (2009) doi:10.1074/jbc.M109.048140
